Complex: Erythrocyte spectrin complex
Organism: Homo sapiens
Complex Portal accession: CPX-2499
Also called: SPTA-SPTB complex
Assembly: Heterotetramer

The major constituent of the cytoskeletal network underlying the erythrocyte plasma membrane. Crucial for maintaining the stability and structure of the cell membrane and the shape of a cell. Major function of the spectrin skeleton in erythrocytes is to provide mechanical support for the membrane bilayer and allow survival of the cells in circulation. Associates with the intracellular face of the plasma membrane by indirect interaction, through direct interactions with Protein 4.1 (P11171) and ankyrin, with the transmembrane ion transporter band 3 (P02730). Protein 4.2 (P16452) binds the spectrin tail region to the transmembrane protein glycophorin A (P02724).

Properties: Dimeric spectrin is formed by the lateral association of alpha and beta monomers to form a dimer. Dimers then associate in a head-to-head formation to produce the tetramer. Heterodimeric association is nucleated by specialized dimerization repeats located near the C-terminus of alpha-spectrin and the N-terminus of beta-spectrin.

Gene Ontology: spectrin (GO:0008091); structural constituent of cytoskeleton (GO:0005200); actin cytoskeleton organization (GO:0030036); regulation of cell shape (GO:0008360)

Components:
- SPTA1 (Spectrin alpha chain, erythrocytic 1, UniProt P02549), 2 copies
- SPTB (Spectrin beta chain, erythrocytic, UniProt P11277), 2 copies

Disease: Elliptocytosis 2 (EL2) [MONDO:0017319]: a Rhesus-unlinked form of hereditary elliptocytosis, a genetically heterogeneous, autosomal dominant hematologic disorder. It is characterized by variable hemolytic anemia and elliptical or oval red cell shape.; Hereditary pyropoikilocytosis (HPP) [MONDO:0009948]: an autosomal recessive hematologic disorder characterized by hemolytic anemia, microspherocytosis, poikilocytosis, and an unusual thermal sensitivity of red cells.; Spherocytosis 3 (SPH3) [MONDO:0019350]: Spherocytosis is a hematologic disorder leading to chronic hemolytic anemia and characterized by numerous abnormally shaped erythrocytes which are generally spheroidal. SPH3 is characterized by severe hemolytic anemia. Inheritance is autosomal recessive.
Reactome: R-HSA-420053
PDB structures: 3lbx
Evidence: physical interaction evidence used in manual assertion (ECO:0000353); intact:EBI-1178954
References: PMID 20197550, PMID 12820899